Kinetic measurements of one enzymatic reaction
Homo sapiens: FAD synthetase (EC 2.7.7.2), FLAD1 (Q8NFF5). Source: Over-expression in Escherichia coli and characterization of two recombinant isoforms of human FAD synthetase (PMID 16643857).
  forward direction; cofactor Mg2+; rate law Michaelis-Menten; recombinant; pH 7.5, 37 °C; Km(Riboflavin-5-phosphate) 1.5e-06 ± 3e-07 M, Vmax 1.017e-07 ± 5e-09 mol s^-1 g^-1, concentration(Mg2+) 0.005 M, concentration(unknown compound) 0.01 mg/ml, concentration(ATP) 0.005 M, concentration(Riboflavin-5-phosphate) 1e-06 to 2.5e-05 M
Homo sapiens: FAD synthetase (EC 2.7.7.2), FLAD1 (Q8NFF5). Source: Over-expression in Escherichia coli, purification and characterization of isoform 2 of human FAD synthetase (PMID 17049878).
  forward direction; cofactor Mg2+; rate law Michaelis-Menten; recombinant; pH 7.5, 37 °C; concentration(ATP) 0.005 M, Vmax 6.5e-08 ± 1.667e-09 mol s^-1 g^-1, kcat 0.0036 ± 0.0001 s^-1, concentration(Riboflavin-5-phosphate) 1e-07 to 2.5e-05 M, Km(Riboflavin-5-phosphate) 3.6e-07 ± 6e-08 M, concentration(Mg2+) 0.005 M
Methanocaldococcus jannaschii: FAD synthetase (EC 2.7.7.2).
  forward direction; rate law Allosteric feedback inhibition; recombinant; pH 7.2, 70 °C; Vmax 2.333e-07 ± 1.617e-08 mol s^-1 g^-1, concentration(Riboflavin-5-phosphate) 0.00017 M, kcat/Km(ATP) 160 M^-1 s^-1, Km(ATP) 2.5e-05 ± 7.7e-06 M, Ki(ATP) 0.031 ± 0.028 M, concentration(ATP) 1.4e-05 to 0.0057 M, concentration(unknown compound) 0.05714 mg/ml, concentration(Mg2+) 0.007 M
  forward direction; rate law Michaelis-Menten; recombinant; pH 7.2, 70 °C; concentration(Riboflavin-5-phosphate) 0 to 8.4e-05 M, Km(Riboflavin-5-phosphate) 6.3e-05 ± 2.1e-05 M, concentration(ATP) 0.0057 M, concentration(Mg2+) 0.007 M, Vmax 2.333e-07 ± 4.333e-08 mol s^-1 g^-1, concentration(unknown compound) 0.05714 mg/ml, kcat/Km(Riboflavin-5-phosphate) 64 M^-1 s^-1
Rattus norvegicus: FAD synthetase (EC 2.7.7.2). Source: The riboflavin/FAD cycle in rat liver mitochondria (PMID 10903524).
  forward direction; tissue liver; pH 7.5, 37 °C; concentration(Riboflavin-5-phosphate) 0 to 2e-05 M, Vmax 3.817e-10 ± 2.333e-11 mol s^-1 g^-1, concentration(ATP) 0.005 M, Km(Riboflavin-5-phosphate) 5.4e-06 ± 9e-07 M
  forward direction; tissue liver; pH 7.5, 37 °C; concentration(ATP) 0.005 M, Km(Riboflavin-5-phosphate) 5.2e-06 ± 1.5e-06 M, concentration(Riboflavin-5-phosphate) 0 to 2e-05 M, Vmax 8e-09 ± 5.833e-10 mol s^-1 g^-1
Rattus norvegicus: FAD synthetase (EC 2.7.7.2). Source: Complete purification and general characterization of FAD synthetase from rat liver (PMID 3034893).
  forward direction; tissue liver; cofactor Mg2+; rate law Michaelis-Menten; pH 7.1, 37 °C; Vmax 2.217e-06 mol s^-1 g^-1, Km(Riboflavin-5-phosphate) 9.4e-06 M, concentration(Mg2+) 0.001 M, concentration(ATP) 5e-05 to 0.0005 M, concentration(Riboflavin-5-phosphate) 1.66e-05 to 0.0001 M
  forward direction; tissue liver; cofactor Mg2+; rate law Michaelis-Menten; pH 7.1, 37 °C; concentration(Mg2+) 0.001 M, concentration(Riboflavin-5-phosphate) 3.1e-05 to 0.0005 M, Km(ATP) 5.3e-05 M, Vmax 2.217e-06 mol s^-1 g^-1, concentration(ATP) 2.85e-05 to 0.0005 M

Reaction: ATP + Riboflavin-5-phosphate <-> Diphosphate + FAD (SABIO-RK)